Ferrosoferric Oxide
Rattus norvegicus, Comparative Toxicogenomics Database, MeSH D052203

Ferrosoferric Oxide analog results in increased secretion of protein:
- Il1b, Il6, Tnf (PMID 22939914)
